MNXR156411: Exchange reaction for 6-exomethylene-lovastatin-acid form in bile

Reaction: 6'-exomethylene-lovastatin-acid form [side 1] = 6'-exomethylene-lovastatin-acid form [side 2]
Mass and charge balanced. Transport between compartments.
Compounds:
- 6'-exomethylene-lovastatin-acid form (MNXM744469; biggM:6melvacid), C24H36O6, charge 0, SMILES C=C1C=C2C=CC(C)C(CCC(O)CC(O)CC(=O)O)C2C(OC(=O)C(C)CC)C1

The same reaction in each source database:
- BiGG 6MELVACIDitr: 6'-exomethylene-lovastatin-acid form [cytosol] = 6'-exomethylene-lovastatin-acid form [endoplasmic reticulum]
- BiGG EX_6melvacid_e (Exchange reaction for 6-exomethylene-lovastatin-acid form in bile): 6'-exomethylene-lovastatin-acid form [model boundary] = 6'-exomethylene-lovastatin-acid form [extracellular]
- VMH 6MELVACIDitr: 6-exomethylene-lovastatin-acid form [endoplasmic reticulum] => 6-exomethylene-lovastatin-acid form [cytosol]
